Enzyme: galactan 1,3-beta-galactosidase
EC 3.2.1.145
Class: Hydrolases > Glycosylases > Glycosidases, i.e. enzymes that hydrolyse O- and S-glycosyl compounds
Systematic name: galactan 3-beta-D-galactosidase
Also called: galactan (1->3)-beta-D-galactosidase

## Reaction
Hydrolysis of terminal, non-reducing beta-D-galactose residues in (1->3)-beta-D-galactopyranans

## Comment
This enzyme removes not only free galactose, but also 6-glycosylated residues, e.g., (1->6)-beta-D-galactobiose, and galactose bearing oligosaccharide chains on O-6. Hence, it releases branches from [arabino-galacto-(1->6)]-(1->3)-beta-D-galactans.

## History
EC 3.2.1.145 created 2001

## References
Tsumuraya Y et al. Purification of an exo-beta-(1----3)-D-galactanase of Irpex lacteus (Polyporus tulipiferae) and its action on arabinogalactan-proteins. J Biol Chem 265:7207-15 (1990) PMID:2158993
Pellerin P and Brillouet JM. Purification and properties of an exo-(1-->3)-beta-D-galactanase from Aspergillus niger. Carbohydr Res 264:281-91 (1994) PMID:7805066
